Organisms with evidence: Sophora flavescens
Source: PlantCyc 17.0

Reactions in order:
1. prenyl pyrophosphate + (2S)-naringenin => pyrophosphate + sophoraflavanone B (EC 2.5.1.70)
   enzyme: naringenin 8-dimethylallyltransferase [Sophora flavescens], encoded by N8DT-2
   enzyme: naringenin 8-dimethylallyltransferase [Sophora flavescens], encoded by N8DT-1; located in plastid
2. sophoraflavanone B + a reduced [NADPH-hemoprotein reductase] + dioxygen => leachianone G + an oxidized [NADPH-hemoprotein reductase] + H2O + H+ (EC 1.14.14.142)
   enzyme: 8-dimethylallylnaringenin 2'-hydroxylase [Sophora flavescens], gene not recorded; located in endoplasmic reticulum
3. H+ + prenyl pyrophosphate + leachianone G => pyrophosphate + sophoraflavanone G (EC 2.5.1.71)
   enzyme: leachianone G 2"-dimethylallyltransferase [Sophora flavescens], gene not recorded; located in plastid

Genes (2): N8DT-2, N8DT-1

This is the pathway sophoraflavanone G biosynthesis

Identifier: PWY-6914
Pathway class: Prenylflavonoid Biosynthesis
Expected taxonomic range: Sophora
References: PMID 18218974, 14551337

Summary:
Sophoraflavanone G (SFG), also called kushenin (in traditional Chinese medicinal recipes) is a volatile plant defense compound that exists in the root bark of Sophora flavescens. SFG is a branched prenyl (lavandulyl)-conjugated flavanone, characteristic to the Sophora genus. It is anti-bacteria, especially against antibiotic-resistant bacteria and thus is a promising candidate for the treatment of deadly bacteria infections [PMID 19288534, 17137127]. SFG is synthesized from the common flavanone naringenin. The unusual, branched prenyl adduct is added by two prenylation steps using dimethylallyl diphosphate as the sole prenyl donor [PMID 18218974, 14551337]. A 2'-hydroxylation reaction, in between the prenylation reactions, is necessary for the action of the second prenylation enzyme [PMID 14551337].
